MNXR169455: reaction in the MetaNetX namespace

Reaction: N-(5Z,8Z,11Z,14Z)-eicosatetraenoyl-glycine (MNXM1108247) + O2 (MNXM735438) = N-(15S)-hydroperoxy-(5Z,8Z,11Z,13E)-eicosatetraenoyl-glycine (MNXM163448)
Mass and charge balanced.
Compounds:
- N-(5Z,8Z,11Z,14Z)-eicosatetraenoyl-glycine (MNXM1108247; chebi:59002), C22H34NO3, charge -1, SMILES CCCCC/C=C\C/C=C\C/C=C\C/C=C\CCCC(=O)NCC(=O)[O-]
- O2 (MNXM735438; chebi:15379), O2, charge 0, SMILES O=O
- N-(15S)-hydroperoxy-(5Z,8Z,11Z,13E)-eicosatetraenoyl-glycine (MNXM163448; chebi:132076), C22H34NO5, charge -1, SMILES CCCCC[C@@H](/C=C/C=C\C/C=C\C/C=C\CCCC(=O)NCC(=O)[O-])OO

The same reaction in each source database:
- Rhea 50188: N-(5Z,8Z,11Z,14Z)-eicosatetraenoyl-glycine + O2 = N-(15S)-hydroperoxy-(5Z,8Z,11Z,13E)-eicosatetraenoyl-glycine
